Curated chemical-gene interactions, Comparative Toxicogenomics Database
Organism: Rattus norvegicus

Effects on cell and tissue processes:
- [paclobutrazol affects indole metabolic process] which results in decreased abundance of the compound, in Urine (PMID 35298131)

Compound: 5-hydroxy-6-methoxyindole glucuronide (MeSH C030222)
